Hypothetical mechanism of the interaction between neuropeptide Y (NPY) and bone remodeling
Adipose Tissue Denervation Blunted the Decrease in Bone Formation Promoted by Obesity in Rats. Milene Subtil Ormanji, et al. Nutrients. 2023 Aug;15(16). PMC10458609, F9

Hypothetical mechanism of the interaction between neuropeptide Y (NPY) and bone remodeling. (A) Obesity: increases in circulating and hypothalamic NPY levels may promote sympathetic overactivity to bone tissue through activation of hypothalamic Y2 receptor. NPY acts on Y1 receptor expressed in osteoblasts inhibiting the cAMP signaling pathway, followed by phosphorylation of ERK, which leads to reduced osteoblast differentiation and bone formation. (B) Retroperitoneal white adipose tissue (rWAT) denervation (Dnx): the interruption of the communication between rWAT and hypothalamus by Dnx might have restored central NPY levels resulting in normalization of sympathetic activation to rWAT and possibly to bone tissue as well, rescuing bone formation. Decreased peripheral levels of NPY induced by Dnx might have also contributed to restore bone formation. SNS—sympathetic nervous system

Possible Homo sapiens genes, matched automatically to the figure's text: NPY
